Curated chemical-gene interactions, Comparative Toxicogenomics Database (part 25 of 37)
Organism: Rattus norvegicus

- [the compound co-treated with Estradiol] results in decreased expression of SATB1 mRNA (PMID 26496021)
- [the compound co-treated with Diethylhexyl Phthalate co-treated with Dibutyl Phthalate] affects the methylation of SATB2 promoter (PMID 23359474)
- [the compound co-treated with Estradiol] results in increased expression of SAXO2 mRNA (PMID 26496021)
- [the compound co-treated with bisphenol F co-treated with bisphenol S] results in decreased expression of SBF1 mRNA (PMID 36041667)
- [the compound co-treated with Testosterone] results in increased expression of SBSPON mRNA (PMID 26496021)
- [the compound co-treated with bisphenol F co-treated with bisphenol S] results in decreased expression of SCAF1 mRNA (PMID 36041667)
- [the compound co-treated with bisphenol F co-treated with bisphenol S] results in decreased expression of SCAND1 mRNA (PMID 36041667)
- [the compound co-treated with tributyltin] results in decreased expression of SCAPER mRNA (PMID 31129395)
- cyanidin-3-O-beta-glucopyranoside inhibits the reaction [the compound results in decreased expression of SCARB1 mRNA] (PMID 37105472)
- protocatechuic acid inhibits the reaction [the compound results in decreased expression of SCARB1 mRNA] (PMID 37105472)
- [the compound co-treated with Estradiol] results in increased expression of SCARB2 mRNA (PMID 26496021)
- [the compound co-treated with Diethylhexyl Phthalate co-treated with Dibutyl Phthalate] affects the methylation of SCD promoter (PMID 23359474)
- lithospermate B inhibits the reaction [the compound results in increased expression of SCD mRNA] (PMID 34165232)
- [the compound co-treated with bisphenol F co-treated with bisphenol S] results in increased expression of SCD2 mRNA (PMID 36041667)
- [the compound co-treated with Estradiol] results in decreased expression of SCFD1 mRNA (PMID 26496021)
- [the compound co-treated with bisphenol F co-treated with bisphenol S] results in decreased expression of SCG2 mRNA (PMID 36041667)
- [the compound co-treated with bisphenol F co-treated with bisphenol S] results in increased expression of SCG5 mRNA (PMID 36041667)
- [the compound co-treated with tributyltin] results in increased expression of SCGB1D4 mRNA (PMID 31129395)
- [the compound co-treated with Estradiol] results in increased expression of SCGB3A1 mRNA (PMID 26496021)
- [the compound co-treated with Estradiol] results in increased expression of SCIN mRNA (PMID 26496021)
- [the compound co-treated with bisphenol F co-treated with bisphenol S] results in decreased expression of SCN1B mRNA (PMID 36041667)
- [the compound co-treated with bisphenol F co-treated with bisphenol S] results in increased expression of SCN3B mRNA (PMID 36041667)
- [the compound co-treated with Diethylhexyl Phthalate co-treated with Dibutyl Phthalate] affects the methylation of SCN3B promoter (PMID 23359474)
- [the compound co-treated with bisphenol F co-treated with bisphenol S] results in decreased expression of SCN5A mRNA (PMID 36041667)
- [the compound co-treated with tributyltin] results in increased expression of SCN5A mRNA (PMID 31129395)
- [the compound co-treated with tributyltin] results in decreased expression of SCN9A mRNA (PMID 31129395)
- [the compound co-treated with Estradiol] results in increased expression of SCNN1B mRNA (PMID 26496021)
- [the compound co-treated with Testosterone] results in increased expression of SCOC mRNA (PMID 26496021)
- [the compound co-treated with bisphenol F co-treated with bisphenol S] results in decreased expression of SCRIB mRNA (PMID 36041667)
- [the compound co-treated with bisphenol F co-treated with bisphenol S] results in decreased expression of SCRT1 mRNA (PMID 36041667)
- Genistein promotes the reaction [the compound results in increased expression of SCTR mRNA] (PMID 27178563)
- [the compound co-treated with Diethylhexyl Phthalate co-treated with Dibutyl Phthalate] affects the methylation of SCX promoter (PMID 23359474)
- [the compound co-treated with Genistein] results in increased methylation of SDC1 gene (PMID 28505145)
- [the compound co-treated with Estradiol] results in increased expression of SDC2 mRNA (PMID 26496021)
- [the compound co-treated with bisphenol F co-treated with bisphenol S] results in decreased expression of SDC3 mRNA (PMID 36041667)
- [the compound co-treated with Estradiol] results in increased expression of SDC3 mRNA (PMID 26496021)
- [the compound co-treated with bisphenol F co-treated with bisphenol S] results in increased expression of SDC4 mRNA (PMID 36041667)
- [the compound co-treated with Estradiol] results in increased expression of SDF4 mRNA (PMID 26496021)
- the compound promotes the reaction [NG-Nitroarginine Methyl Ester results in decreased activity of SDHA protein] (PMID 38029875)
- [the compound co-treated with tributyltin] results in increased expression of SDHB mRNA (PMID 31129395)
- [the compound co-treated with bisphenol F co-treated with bisphenol S] results in increased expression of SDR39U1 mRNA (PMID 36041667)
- [the compound co-treated with Testosterone] affects the expression of SDR39U1 mRNA (PMID 26496021)
- [the compound co-treated with Estradiol] results in decreased expression of SEC11C mRNA (PMID 26496021)
- [the compound co-treated with bisphenol F co-treated with bisphenol S] results in decreased expression of SEC14L3 mRNA (PMID 36041667)
- [the compound co-treated with Estradiol] results in decreased expression of SEC22A mRNA (PMID 26496021)
- [the compound co-treated with tributyltin] results in increased expression of SEC24B mRNA (PMID 31129395)
- [the compound co-treated with bisphenol F co-treated with bisphenol S] results in decreased expression of SEC61A1 mRNA (PMID 36041667)
- [the compound co-treated with bisphenol F co-treated with bisphenol S] results in decreased expression of SEC61G mRNA (PMID 36041667)
- [the compound co-treated with bisphenol F co-treated with bisphenol S] results in increased expression of SECISBP2L mRNA (PMID 36041667)
- [the compound co-treated with Estradiol] results in increased expression of SECISBP2L mRNA (PMID 26496021)
- [the compound co-treated with Estradiol] results in decreased expression of SECTM1A mRNA (PMID 26496021)
- [the compound co-treated with Estradiol] results in increased expression of SEL1L3 mRNA (PMID 26496021)
- [the compound co-treated with bisphenol F co-treated with bisphenol S] results in decreased expression of SELENOF mRNA (PMID 36041667)
- [the compound co-treated with bisphenol F co-treated with bisphenol S] results in increased expression of SELENOK mRNA (PMID 36041667)
- [the compound co-treated with bisphenol F co-treated with bisphenol S] results in decreased expression of SELENOM mRNA (PMID 36041667)
- [the compound co-treated with Estradiol] results in increased expression of SEMA3C mRNA (PMID 26496021)
- [the compound co-treated with bisphenol F co-treated with bisphenol S] results in increased expression of SEMA5A mRNA (PMID 36041667)
- [the compound co-treated with bisphenol F co-treated with bisphenol S] results in decreased expression of SEMA6B mRNA (PMID 36041667)
- [the compound co-treated with Diethylhexyl Phthalate co-treated with Dibutyl Phthalate] affects the methylation of SEPTIN11 promoter (PMID 23359474)
- [the compound co-treated with bisphenol F co-treated with bisphenol S] results in increased expression of SEPTIN4 mRNA (PMID 36041667)
- [the compound co-treated with bisphenol F co-treated with bisphenol S] results in decreased expression of SERBP1 mRNA (PMID 36041667)
- [the compound co-treated with Estradiol] results in decreased expression of SERF2 mRNA (PMID 26496021)
- [the compound co-treated with Estradiol] results in decreased expression of SERINC4 mRNA (PMID 26496021)
- [the compound co-treated with Estradiol] results in increased expression of SERPINA3N mRNA (PMID 26496021)
- [the compound co-treated with Testosterone] results in increased expression of SERPINA3N mRNA (PMID 26496021)
- [the compound co-treated with Testosterone] results in decreased expression of SERPINB11 mRNA (PMID 26496021)
- [the compound co-treated with Estradiol] results in increased expression of SERPINB1B mRNA (PMID 26496021)
- [the compound co-treated with bisphenol F co-treated with bisphenol S] results in increased expression of SERPINB6A mRNA (PMID 36041667)
- [the compound co-treated with Testosterone] results in decreased expression of SERPINB8 mRNA (PMID 26496021)
- [the compound co-treated with tributyltin] results in decreased expression of SERTAD3 mRNA (PMID 31129395)
- [the compound co-treated with Estradiol] results in decreased expression of SESN3 mRNA (PMID 26496021)
- [the compound co-treated with tributyltin] results in increased expression of SET protein (PMID 31129395)
- [the compound co-treated with Estradiol] results in increased expression of SETBP1 mRNA (PMID 26496021)
- [the compound co-treated with Testosterone] results in increased expression of SETD4 mRNA (PMID 26496021)
- [the compound co-treated with tributyltin] results in decreased expression of SETSIP mRNA (PMID 31129395)
- [the compound co-treated with bisphenol F co-treated with bisphenol S] results in increased expression of SF1 mRNA (PMID 36041667)
- [the compound co-treated with bisphenol F co-treated with bisphenol S] results in decreased expression of SF3A2 mRNA (PMID 36041667)
- [the compound co-treated with bisphenol F co-treated with bisphenol S] results in decreased expression of SF3A3 mRNA (PMID 36041667)
- [the compound co-treated with bisphenol F co-treated with bisphenol S] results in decreased expression of SF3B5 mRNA (PMID 36041667)
- Curcumin inhibits the reaction [the compound results in increased expression of SFRP2 mRNA] (PMID 25963729)
- [the compound co-treated with bisphenol F co-treated with bisphenol S] results in decreased expression of SFXN1 mRNA (PMID 36041667)
- [the compound co-treated with Estradiol] results in decreased expression of SFXN2 mRNA (PMID 26496021)
- [the compound co-treated with Testosterone] results in increased expression of SFXN2 mRNA (PMID 26496021)
- [the compound co-treated with Testosterone] results in decreased expression of SGCA mRNA (PMID 26496021)
- [the compound co-treated with Estradiol] results in increased expression of SGK1 mRNA (PMID 26496021)
- [the compound co-treated with Estradiol] results in increased expression of SGMS1 mRNA (PMID 26496021)
- [the compound co-treated with bisphenol F co-treated with bisphenol S] results in increased expression of SGO1 mRNA (PMID 36041667)
- [the compound co-treated with bisphenol F co-treated with bisphenol S] results in increased expression of SGPL1 mRNA (PMID 36041667)
- [the compound co-treated with Estradiol] results in increased expression of SGPP1 mRNA (PMID 26496021)
- [the compound co-treated with Genistein] results in increased methylation of SGPP2 gene (PMID 28505145)
- [the compound co-treated with tributyltin] results in decreased expression of SH2B2 mRNA (PMID 31129395)
- [the compound co-treated with Estradiol] results in increased expression of SH3BGRL2 mRNA (PMID 26496021)
- [the compound co-treated with Testosterone] results in decreased expression of SH3BGRL3 mRNA (PMID 26496021)
- [the compound co-treated with bisphenol F co-treated with bisphenol S] results in decreased expression of SH3BP5L mRNA (PMID 36041667)
- [the compound co-treated with Estradiol] results in increased expression of SH3GL2 mRNA (PMID 26496021)
- [the compound co-treated with bisphenol F co-treated with bisphenol S] results in increased expression of SH3GL3 mRNA (PMID 36041667)
- [the compound co-treated with bisphenol F co-treated with bisphenol S] results in decreased expression of SH3GLB2 mRNA (PMID 36041667)
- [the compound co-treated with Estradiol] results in decreased expression of SH3RF1 mRNA (PMID 26496021)
- [the compound co-treated with Testosterone] results in increased expression of SH3YL1 mRNA (PMID 26496021)
- [the compound co-treated with enzacamene co-treated with octylmethoxycinnamate co-treated with butylparaben co-treated with Androgen Antagonists co-treated with Acetaminophen] results in increased expression of SHANK1 mRNA (PMID 25607892)
- [the compound co-treated with enzacamene co-treated with octylmethoxycinnamate co-treated with butylparaben] results in increased expression of SHANK1 mRNA (PMID 25607892)
- [the compound co-treated with enzacamene co-treated with octylmethoxycinnamate co-treated with butylparaben co-treated with Androgen Antagonists co-treated with Acetaminophen] results in decreased expression of SHANK2 mRNA (PMID 25607892)
- [the compound co-treated with enzacamene co-treated with octylmethoxycinnamate co-treated with butylparaben] results in decreased expression of SHANK2 mRNA (PMID 25607892)
- [the compound co-treated with tributyltin] results in decreased expression of SHANK2 mRNA (PMID 31129395)
- [the compound co-treated with bisphenol F co-treated with bisphenol S] results in increased expression of SHANK3 mRNA (PMID 36041667)
- [the compound co-treated with Diethylhexyl Phthalate co-treated with Dibutyl Phthalate] affects the methylation of SHANK3 promoter (PMID 23359474)
- [the compound co-treated with enzacamene co-treated with octylmethoxycinnamate co-treated with butylparaben] results in increased expression of SHANK3 mRNA (PMID 25607892)
- [the compound co-treated with tributyltin] results in decreased secretion of SHBG protein (PMID 31129395)
- [the compound co-treated with bisphenol F co-treated with bisphenol S] results in decreased expression of SHC2 mRNA (PMID 36041667)
- [the compound co-treated with Diethylhexyl Phthalate co-treated with Dibutyl Phthalate] affects the methylation of SHC2 promoter (PMID 23359474)
- [the compound co-treated with bisphenol F co-treated with bisphenol S] results in decreased expression of SHFL mRNA (PMID 36041667)
- [the compound co-treated with tributyltin] results in decreased expression of SHISA7 mRNA (PMID 31129395)
- [the compound co-treated with bisphenol F co-treated with bisphenol S] results in increased expression of SHMT2 mRNA (PMID 36041667)
- [the compound co-treated with bisphenol F co-treated with bisphenol S] results in increased expression of SHQ1 mRNA (PMID 36041667)
- [the compound co-treated with bisphenol F co-treated with bisphenol S] results in increased expression of SHROOM2 mRNA (PMID 36041667)
- [the compound co-treated with Estradiol] results in decreased expression of SHTN1 mRNA (PMID 26496021)
- [the compound co-treated with tributyltin] results in decreased expression of SIGLEC1 mRNA (PMID 31129395)
- [the compound co-treated with Diethylhexyl Phthalate co-treated with Dibutyl Phthalate] affects the methylation of SIGLEC10 promoter (PMID 23359474)
- [the compound co-treated with Testosterone] results in decreased expression of SIM2 mRNA (PMID 26496021)
- [the compound co-treated with bisphenol F co-treated with bisphenol S] results in decreased expression of SIRPB3 mRNA (PMID 36041667)
- [the compound co-treated with bisphenol F co-treated with bisphenol S] results in decreased expression of SIRT1 mRNA (PMID 36041667)
- [Streptozocin co-treated with the compound] results in decreased expression of SIRT1 protein (PMID 35187753)
- [the compound co-treated with bisphenol F co-treated with bisphenol S] results in decreased expression of SIRT2 mRNA (PMID 36041667)
- Acetylcysteine inhibits the reaction [the compound results in decreased expression of SIRT3 protein] (PMID 30641872)
- [the compound co-treated with Diethylhexyl Phthalate co-treated with Dibutyl Phthalate] affects the methylation of SIX5 promoter (PMID 23359474)
- [the compound co-treated with tributyltin] results in increased expression of SIX6 mRNA (PMID 31129395)
- [the compound co-treated with Estradiol] results in increased expression of SKINT8 mRNA (PMID 26496021)
- [the compound co-treated with bisphenol F co-treated with bisphenol S] results in increased expression of SLAIN1 mRNA (PMID 36041667)
- [the compound co-treated with bisphenol F co-treated with bisphenol S] results in decreased expression of SLC10A7 mRNA (PMID 36041667)
- [the compound co-treated with Testosterone] results in increased expression of SLC11A2 mRNA (PMID 26496021)
- [the compound co-treated with Estradiol] results in increased expression of SLC12A2 mRNA (PMID 26496021)
- [the compound co-treated with bisphenol F co-treated with bisphenol S] results in decreased expression of SLC12A5 mRNA (PMID 36041667)
- trichostatin A inhibits the reaction [the compound results in decreased expression of SLC12A5 mRNA] (PMID 23440186)
- [the compound co-treated with tributyltin] results in decreased expression of SLC13A5 mRNA (PMID 31129395)
- [the compound co-treated with bisphenol F co-treated with bisphenol S] results in decreased expression of SLC14A1 mRNA (PMID 36041667)
- [the compound co-treated with Testosterone] results in decreased expression of SLC15A2 mRNA (PMID 26496021)
- [the compound co-treated with bisphenol F co-treated with bisphenol S] results in decreased expression of SLC15A3 mRNA (PMID 36041667)
- Fulvestrant inhibits the reaction [the compound results in decreased expression of SLC16A1 protein] (PMID 27364615)
- [the compound co-treated with bisphenol F co-treated with bisphenol S] results in decreased expression of SLC16A11 mRNA (PMID 36041667)
- [the compound co-treated with Estradiol] results in increased expression of SLC16A14 mRNA (PMID 26496021)
- [the compound co-treated with bisphenol F co-treated with bisphenol S] results in increased expression of SLC16A4 mRNA (PMID 36041667)
- [the compound co-treated with Estradiol] results in decreased expression of SLC16A4 mRNA (PMID 26496021)
- [the compound co-treated with Estradiol] results in decreased expression of SLC16A7 mRNA (PMID 26496021)
- [the compound co-treated with bisphenol F co-treated with bisphenol S] results in decreased expression of SLC17A7 mRNA (PMID 36041667)
- [the compound co-treated with enzacamene co-treated with octylmethoxycinnamate co-treated with butylparaben co-treated with Androgen Antagonists co-treated with Acetaminophen] results in increased expression of SLC17A7 mRNA (PMID 25607892)
- icariin inhibits the reaction [the compound results in decreased expression of SLC17A7 protein] (PMID 38043803)
- [the compound co-treated with Estradiol] results in increased expression of SLC18A1 mRNA (PMID 26496021)
- [the compound co-treated with Testosterone] results in increased expression of SLC19A3 mRNA (PMID 26496021)
- [the compound co-treated with enzacamene co-treated with octylmethoxycinnamate co-treated with butylparaben co-treated with Androgen Antagonists co-treated with Acetaminophen] results in increased expression of SLC1A1 mRNA (PMID 25607892)
- [the compound co-treated with enzacamene co-treated with octylmethoxycinnamate co-treated with butylparaben] results in increased expression of SLC1A2 mRNA (PMID 25607892)
- [the compound co-treated with enzacamene co-treated with octylmethoxycinnamate co-treated with butylparaben co-treated with Androgen Antagonists co-treated with Acetaminophen] results in increased expression of SLC1A3 mRNA (PMID 25607892)
- [the compound co-treated with enzacamene co-treated with octylmethoxycinnamate co-treated with butylparaben] results in increased expression of SLC1A3 mRNA (PMID 25607892)
- [the compound co-treated with Estradiol] results in decreased expression of SLC1A4 mRNA (PMID 26496021)
- [the compound co-treated with bisphenol F co-treated with bisphenol S] results in increased expression of SLC1A6 mRNA (PMID 36041667)
- [the compound co-treated with enzacamene co-treated with octylmethoxycinnamate co-treated with butylparaben co-treated with Androgen Antagonists co-treated with Acetaminophen] results in increased expression of SLC1A6 mRNA (PMID 25607892)
- [the compound co-treated with tributyltin] results in decreased expression of SLC1A6 mRNA (PMID 31129395)
- [the compound co-treated with Estradiol] results in decreased expression of SLC22A17 mRNA (PMID 26496021)
- [the compound co-treated with Genistein] results in increased methylation of SLC22A3 gene (PMID 28505145)
- [the compound co-treated with tributyltin] results in decreased expression of SLC23A3 mRNA (PMID 31129395)
- [the compound co-treated with bisphenol F co-treated with bisphenol S] results in increased expression of SLC24A5 mRNA (PMID 36041667)
- [the compound co-treated with bisphenol F co-treated with bisphenol S] results in decreased expression of SLC25A10 mRNA (PMID 36041667)
- [the compound co-treated with bisphenol F co-treated with bisphenol S] results in increased expression of SLC25A11 mRNA (PMID 36041667)
- [the compound co-treated with Estradiol] results in decreased expression of SLC25A27 mRNA (PMID 26496021)
- [the compound co-treated with Testosterone] results in increased expression of SLC25A35 mRNA (PMID 26496021)
- [the compound co-treated with Estradiol] results in decreased expression of SLC25A37 mRNA (PMID 26496021)
- [the compound co-treated with Testosterone] results in increased expression of SLC25A37 mRNA (PMID 26496021)
- [the compound co-treated with bisphenol F co-treated with bisphenol S] results in increased expression of SLC25A39 mRNA (PMID 36041667)
- [the compound co-treated with bisphenol F co-treated with bisphenol S] results in increased expression of SLC25A4 mRNA (PMID 36041667)
- [Fructose co-treated with the compound] results in decreased expression of SLC25A5 protein (PMID 26930160)
- [the compound co-treated with Testosterone] results in decreased expression of SLC26A3 mRNA (PMID 26496021)
- cyanidin-3-O-beta-glucopyranoside inhibits the reaction [the compound results in increased expression of SLC27A1 mRNA] (PMID 36597173)
- [the compound co-treated with Genistein] results in decreased methylation of SLC27A6 gene (PMID 28505145)
- [the compound co-treated with Genistein] results in increased methylation of SLC27A6 gene (PMID 28505145)
- [the compound co-treated with tributyltin] results in increased expression of SLC27A6 mRNA (PMID 31129395)
- [the compound co-treated with tributyltin] results in increased expression of SLC27A6 protein (PMID 31129395)
- [the compound co-treated with Genistein] results in increased methylation of SLC28A2 gene (PMID 28505145)
- [the compound co-treated with Estradiol] results in increased expression of SLC28A3 mRNA (PMID 26496021)
- Resveratrol inhibits the reaction [the compound results in decreased expression of SLC2A2 mRNA] (PMID 37570835)
- the compound results in decreased expression of and affects the localization of SLC2A4 protein (PMID 23424204, 28739533)
- lithospermate B inhibits the reaction [the compound results in decreased expression of SLC2A4 protein] (PMID 34165232)
- Resveratrol inhibits the reaction [the compound results in decreased expression of SLC2A4 protein] (PMID 37570835)
- [the compound co-treated with Estradiol] results in increased expression of SLC30A10 mRNA (PMID 26496021)
- [the compound co-treated with tributyltin] results in decreased expression of SLC30A4 mRNA (PMID 31129395)
- [the compound co-treated with tributyltin] results in increased expression of SLC30A9 mRNA (PMID 31129395)
- [the compound co-treated with Estradiol] results in decreased expression of SLC31A1 mRNA (PMID 26496021)
- [the compound co-treated with Diethylhexyl Phthalate co-treated with Dibutyl Phthalate] affects the methylation of SLC32A1 promoter (PMID 23359474)
- [the compound co-treated with Estradiol] results in decreased expression of SLC34A2 mRNA (PMID 26496021)
- [the compound co-treated with bisphenol F co-treated with bisphenol S] results in increased expression of SLC35B1 mRNA (PMID 36041667)
- [the compound co-treated with Estradiol] results in decreased expression of SLC35B1 mRNA (PMID 26496021)
- [the compound co-treated with Estradiol] results in increased expression of SLC35D2 mRNA (PMID 26496021)
- [the compound co-treated with bisphenol F co-treated with bisphenol S] results in increased expression of SLC35F1 mRNA (PMID 36041667)
- [the compound co-treated with Genistein] results in increased methylation of SLC35F1 gene (PMID 28505145)
- [the compound co-treated with Estradiol] results in decreased expression of SLC37A3 mRNA (PMID 26496021)
- [the compound co-treated with Estradiol] results in increased expression of SLC38A9 mRNA (PMID 26496021)
- [the compound co-treated with bisphenol F co-treated with bisphenol S] results in decreased expression of SLC39A1 mRNA (PMID 36041667)
- [the compound co-treated with Testosterone] results in increased expression of SLC39A10 mRNA (PMID 26496021)
- [the compound co-treated with bisphenol F co-treated with bisphenol S] results in increased expression of SLC39A14 mRNA (PMID 36041667)
- [the compound co-treated with Testosterone] results in increased expression of SLC39A14 mRNA (PMID 26496021)
- [the compound co-treated with Estradiol] results in increased expression of SLC39A2 mRNA (PMID 26496021)
- [the compound co-treated with Estradiol] results in decreased expression of SLC39A7 mRNA (PMID 26496021)
- Resveratrol inhibits the reaction [the compound results in increased expression of SLC3A1 protein] (PMID 37570835)
- [the compound co-treated with bisphenol F co-treated with bisphenol S] results in increased expression of SLC3A2 mRNA (PMID 36041667)
- [the compound co-treated with Estradiol] results in increased expression of SLC40A1 mRNA (PMID 26496021)
- [the compound co-treated with Estradiol] results in decreased expression of SLC41A2 mRNA (PMID 26496021)
- [the compound co-treated with bisphenol F co-treated with bisphenol S] results in increased expression of SLC44A2 mRNA (PMID 36041667)
- [the compound co-treated with bisphenol F co-treated with bisphenol S] results in increased expression of SLC46A1 mRNA (PMID 36041667)
- [the compound co-treated with Estradiol] results in decreased expression of SLC46A1 mRNA (PMID 26496021)
- [the compound co-treated with Testosterone] results in increased expression of SLC46A1 mRNA (PMID 26496021)
- [the compound co-treated with tributyltin] results in decreased expression of SLC46A2 mRNA (PMID 31129395)
- [the compound co-treated with Estradiol] results in increased expression of SLC50A1 mRNA (PMID 26496021)
- [the compound co-treated with Estradiol] results in increased expression of SLC52A3 mRNA (PMID 26496021)
- [the compound co-treated with Estradiol] results in decreased expression of SLC5A3 mRNA (PMID 26496021)
- [the compound co-treated with Testosterone] results in increased expression of SLC5A3 mRNA (PMID 26496021)
- Acetylcysteine inhibits the reaction [the compound results in decreased expression of SLC5A5 mRNA] (PMID 30352396)
- [the compound co-treated with Genistein] results in increased methylation of SLC5A8 gene (PMID 28505145)
- the compound affects the reaction [SLC6A3 protein affects the export of Dopamine] (PMID 19479021)
- [the compound co-treated with Estradiol] inhibits the reaction [SLC6A3 protein affects the export of Dopamine] (PMID 19479021)
- [the compound co-treated with Genistein] results in decreased methylation of SLC6A7 gene (PMID 28505145)
- [the compound co-treated with Genistein] results in increased methylation of SLC6A7 gene (PMID 28505145)
- [the compound co-treated with bisphenol F co-treated with bisphenol S] results in increased expression of SLC6A9 mRNA (PMID 36041667)
- [the compound co-treated with bisphenol F co-treated with bisphenol S] results in increased expression of SLC7A10 mRNA (PMID 36041667)
- [the compound co-treated with Estradiol] results in increased expression of SLC7A11 mRNA (PMID 26496021)
- [the compound co-treated with tributyltin] results in increased expression of SLC7A3 mRNA (PMID 31129395)
- [the compound co-treated with bisphenol F co-treated with bisphenol S] results in decreased expression of SLC7A5 mRNA (PMID 36041667)
- [the compound co-treated with Testosterone] results in increased expression of SLC7A8 mRNA (PMID 26496021)
- [the compound co-treated with bisphenol F co-treated with bisphenol S] results in decreased expression of SLC9A1 mRNA (PMID 36041667)
- [the compound co-treated with Estradiol] results in increased expression of SLC9A2 mRNA (PMID 26496021)
- [the compound co-treated with Testosterone] results in increased expression of SLC9A7 mRNA (PMID 26496021)
- [the compound co-treated with bisphenol F co-treated with bisphenol S] results in decreased expression of SLCO1B2 mRNA (PMID 36041667)
- [the compound co-treated with bisphenol F co-treated with bisphenol S] results in decreased expression of SLCO3A1 mRNA (PMID 36041667)
- [the compound co-treated with bisphenol F co-treated with bisphenol S] results in increased expression of SLFN2 mRNA (PMID 36041667)
- [the compound co-treated with bisphenol F co-treated with bisphenol S] results in decreased expression of SLIT1 mRNA (PMID 36041667)
- [the compound co-treated with enzacamene co-treated with octylmethoxycinnamate co-treated with butylparaben] results in decreased expression of SLIT1 mRNA (PMID 25607892)
- [the compound co-treated with enzacamene co-treated with octylmethoxycinnamate co-treated with butylparaben] results in increased expression of SLIT1 mRNA (PMID 25607892)
- [the compound co-treated with bisphenol F co-treated with bisphenol S] results in increased expression of SLITRK3 mRNA (PMID 36041667)
- [the compound co-treated with Diethylhexyl Phthalate co-treated with Dibutyl Phthalate] affects the methylation of SLX1B promoter (PMID 23359474)
- [the compound co-treated with Testosterone] results in increased expression of SLX4 mRNA (PMID 26496021)
- [the compound co-treated with bisphenol F co-treated with bisphenol S] results in decreased expression of SLX9 mRNA (PMID 36041667)
- [the compound co-treated with Diethylhexyl Phthalate co-treated with Dibutyl Phthalate] affects the methylation of SMARCA2 promoter (PMID 23359474)

Compound: bisphenol A (MeSH C006780)
